# Vincristine Predicted Metabolism Pathway new (PW176163)

Organism: Homo sapiens
Category: Metabolic

## Summary
Metabolites of Vincristine are predicted with biotransformer.

## Proteins
Cytochrome P450 3A4 (CYP3A4, P08684)

## Compounds and other labels in the diagram
Liver; Vincristine

## References
PMID 35536252